Glycerophospholipid Metabolism in Geobacter metallireducens
Subsystem of Feist2014 - Geobacter metallireducens GS-15 metabolism (BioModels MODEL2204190002), a genome-scale metabolic model of Geobacter metallireducens. It holds 107 reactions and 26 genes.

- Acetyl-CoA + ATP + Bicarbonate -> ADP + H+ + Malonyl-CoA + Phosphate in the cytosol. acetyl-CoA carboxylase (EC 6.4.1.2), encoded by (Gmet_1216 and Gmet_2476) and Gmet_0983 and Gmet_0984.
- Dodecanoyl-ACP (n-C12:0ACP) + H+ + Phosphate -> acyl carrier protein + Dodecanoly-phosphate (n-C12:0) in the cytosol. acyl-(acyl carrier protein):phosphate acyltransferase (C12:0), encoded by Gmet_1598.
- Dodecanoly-phosphate (n-C12:0) + Glycerol 3-phosphate -> 1-dodecanoyl-sn-glycerol 3-phosphate + H+ + Phosphate in the cytosol. acyl-phosphate:glycerol-3-phosphate acyltransferase (C12:0), encoded by Gmet_3020.
- 1-dodecanoyl-sn-glycerol 3-phosphate + Dodecanoyl-ACP (n-C12:0ACP) -> acyl carrier protein + 1,2-didodecanoyl-sn-glycerol 3-phosphate in the cytosol. 1-tetradecanoyl-sn-glycerol 3-phosphate O-acyltransferase (n-C12:0) (EC 2.3.1.51), encoded by Gmet_0363 or Gmet_0934.
- CTP + H+ + 1,2-didodecanoyl-sn-glycerol 3-phosphate -> CDP-1,2-didodecanoylglycerol + Diphosphate in the cytosol. CDP-diacylglycerol synthetase (n-C12:0) (EC 2.7.7.41), encoded by Gmet_1255.
- CDP-1,2-didodecanoylglycerol + Glycerol 3-phosphate -> CMP + H+ + Phosphatidylglycerophosphate (didodecanoyl, n-C12:0) in the cytosol. Phosphatidylglycerol synthase (n-C12:0) (EC 2.7.8.5), encoded by Gmet_1952 or Gmet_0822.
- H2O + Phosphatidylglycerophosphate (didodecanoyl, n-C12:0) -> Phosphatidylglycerol (didodecanoyl, n-C12:0) + Phosphate in the cytosol. phosphatidylglycerol phosphate phosphatase (n-C14:0) (EC 3.1.3.27), encoded by Gmet_0195.
- CDP-1,2-didodecanoylglycerol + L-Serine -> CMP + H+ + phosphatidylserine (didodecanoyl, n-C12:0) in the cytosol. Phosphatidylserine syntase (n-C12:0) (EC 2.7.8.8), encoded by Gmet_1264.
- H+ + phosphatidylserine (didodecanoyl, n-C12:0) -> CO2 + phosphatidylethanolamine (didodecanoyl, n-C12:0) in the cytosol. Phosphatidylserine decarboxylase (n-C12:0) (EC 4.1.1.65), encoded by Gmet_1483 or Gmet_1263.
- Dodecanoly-phosphate (n-C12:0) + H2O -> Dodecanoate (n-C12:0) + 2 H+ + Phosphate in the cytosol. acylphosphatase (C12:0) (EC 3.6.1.7), encoded by Gmet_2729.
- 2-Acyl-sn-glycero-3-phosphoethanolamine (n-C12:0) + ATP + Dodecanoate (n-C12:0) -> AMP + phosphatidylethanolamine (didodecanoyl, n-C12:0) + Diphosphate in the cytosol. 2-acyl-glycerophospho-ethanolamine acyltransferase (n-C12:0) (EC 2.3.1.40), encoded by Gmet_0086 or Gmet_1613.
- 2-Acyl-sn-glycero-3-phosphoglycerol (n-C12:0) + ATP + Dodecanoate (n-C12:0) -> AMP + Phosphatidylglycerol (didodecanoyl, n-C12:0) + Diphosphate in the cytosol. 2-acyl-glycerophospho-glycerol acyltransferase (n-C12:0) (EC 2.3.1.40), encoded by Gmet_0086 or Gmet_1613.
- H+ + Myristoyl-ACP (n-C14:0ACP) + Phosphate -> acyl carrier protein + Tetradecanoyl-phosphate (n-C14:0) in the cytosol. acyl-(acyl carrier protein):phosphate acyltransferase (C14:0), encoded by Gmet_1598.
- Glycerol 3-phosphate + Tetradecanoyl-phosphate (n-C14:0) -> 1-tetradecanoyl-sn-glycerol 3-phosphate + H+ + Phosphate in the cytosol. acyl-phosphate:glycerol-3-phosphate acyltransferase (C14:0), encoded by Gmet_3020.
- 1-tetradecanoyl-sn-glycerol 3-phosphate + Myristoyl-ACP (n-C14:0ACP) -> acyl carrier protein + 1,2-ditetradecanoyl-sn-glycerol 3-phosphate in the cytosol. 1-tetradecanoyl-sn-glycerol 3-phosphate O-acyltransferase (n-C14:0) (EC 2.3.1.51), encoded by Gmet_0363 or Gmet_0934.
- CTP + H+ + 1,2-ditetradecanoyl-sn-glycerol 3-phosphate -> CDP-1,2-ditetradecanoylglycerol + Diphosphate in the cytosol. CDP-diacylglycerol synthetase (n-C14:0) (EC 2.7.7.41), encoded by Gmet_1255.
- CDP-1,2-ditetradecanoylglycerol + Glycerol 3-phosphate -> CMP + H+ + Phosphatidylglycerophosphate (ditetradecanoyl, n-C14:0) in the cytosol. Phosphatidylglycerol synthase (n-C14:0) (EC 2.7.8.5), encoded by Gmet_1952 or Gmet_0822.
- H2O + Phosphatidylglycerophosphate (ditetradecanoyl, n-C14:0) -> Phosphatidylglycerol (ditetradecanoyl, n-C14:0) + Phosphate in the cytosol. phosphatidylglycerol phosphate phosphatase (n-C14:0) (EC 3.1.3.27), encoded by Gmet_0195.
- CDP-1,2-ditetradecanoylglycerol + L-Serine -> CMP + H+ + phosphatidylserine (ditetradecanoyl, n-C14:0) in the cytosol. Phosphatidylserine syntase (n-C14:0) (EC 2.7.8.8), encoded by Gmet_1264.
- H+ + phosphatidylserine (ditetradecanoyl, n-C14:0) -> CO2 + phosphatidylethanolamine (ditetradecanoyl, n-C14:0) in the cytosol. Phosphatidylserine decarboxylase (n-C14:0) (EC 4.1.1.65), encoded by Gmet_1483 or Gmet_1263.
- H2O + Tetradecanoyl-phosphate (n-C14:0) -> 2 H+ + Phosphate + tetradecanoate (n-C14:0) in the cytosol. acylphosphatase (C14:0) (EC 3.6.1.7), encoded by Gmet_2729.
- 2-Acyl-sn-glycero-3-phosphoethanolamine (n-C14:0) + ATP + tetradecanoate (n-C14:0) -> AMP + phosphatidylethanolamine (ditetradecanoyl, n-C14:0) + Diphosphate in the cytosol. 2-acyl-glycerophospho-ethanolamine acyltransferase (n-C14:0) (EC 2.3.1.40), encoded by Gmet_0086 or Gmet_1613.
- 2-Acyl-sn-glycero-3-phosphoglycerol (n-C14:0) + ATP + tetradecanoate (n-C14:0) -> AMP + Phosphatidylglycerol (ditetradecanoyl, n-C14:0) + Diphosphate in the cytosol. 2-acyl-glycerophospho-glycerol acyltransferase (n-C14:0) (EC 2.3.1.40), encoded by Gmet_0086 or Gmet_1613.
- H+ + Phosphate + cis-tetradec-7-enoyl-[acyl-carrier protein] (n-C14:1) -> acyl carrier protein + Tetradecanoyl-phosphate (n-C14:1) in the cytosol. acyl-(acyl carrier protein):phosphate acyltransferase (C14:1), encoded by Gmet_1598.
- Glycerol 3-phosphate + Tetradecanoyl-phosphate (n-C14:1) -> 1-tetradec-7-enoyl-sn-glycerol 3-phosphate + H+ + Phosphate in the cytosol. acyl-phosphate:glycerol-3-phosphate acyltransferase (C14:1), encoded by Gmet_3020.
- 1-tetradec-7-enoyl-sn-glycerol 3-phosphate + cis-tetradec-7-enoyl-[acyl-carrier protein] (n-C14:1) -> acyl carrier protein + 1,2-ditetradec-7-enoyl-sn-glycerol 3-phosphate in the cytosol. 1-tetradec-7-enoyl-sn-glycerol 3-phosphate O-acyltransferase (n-C14:1) (EC 2.3.1.51), encoded by Gmet_0363 or Gmet_0934.
- CTP + H+ + 1,2-ditetradec-7-enoyl-sn-glycerol 3-phosphate -> CDP-1,2-ditetradec-7-enoylglycerol + Diphosphate in the cytosol. CDP-diacylglycerol synthetase (n-C14:1) (EC 2.7.7.41), encoded by Gmet_1255.
- CDP-1,2-ditetradec-7-enoylglycerol + Glycerol 3-phosphate -> CMP + H+ + Phosphatidylglycerophosphate (ditetradec-7-enoyl, n-C14:1) in the cytosol. Phosphatidylglycerol synthase (n-C14:1) (EC 2.7.8.5), encoded by Gmet_1952 or Gmet_0822.
- H2O + Phosphatidylglycerophosphate (ditetradec-7-enoyl, n-C14:1) -> Phosphatidylglycerol (ditetradec-7-enoyl, n-C14:1) + Phosphate in the cytosol. phosphatidylglycerol phosphate phosphatase (n-C14:1) (EC 3.1.3.27), encoded by Gmet_0195.
- CDP-1,2-ditetradec-7-enoylglycerol + L-Serine -> CMP + H+ + phosphatidylserine (ditetradec-7-enoyl, n-C14:1) in the cytosol. Phosphatidylserine syntase (n-C14:1) (EC 2.7.8.8), encoded by Gmet_1264.
- H+ + phosphatidylserine (ditetradec-7-enoyl, n-C14:1) -> CO2 + phosphatidylethanolamine (ditetradec-7-enoyl, n-C14:1) in the cytosol. Phosphatidylserine decarboxylase (n-C14:1) (EC 4.1.1.65), encoded by Gmet_1483 or Gmet_1263.
- H2O + Tetradecanoyl-phosphate (n-C14:1) -> 2 H+ + Phosphate + tetradecenoate (n-C14:1) in the cytosol. acylphosphatase (C14:1) (EC 3.6.1.7), encoded by Gmet_2729.
- 2-Acyl-sn-glycero-3-phosphoethanolamine (n-C14:1) + ATP + tetradecenoate (n-C14:1) -> AMP + phosphatidylethanolamine (ditetradec-7-enoyl, n-C14:1) + Diphosphate in the cytosol. 2-acyl-glycerophospho-ethanolamine acyltransferase (n-C14:1) (EC 2.3.1.40), encoded by Gmet_0086 or Gmet_1613.
- 2-Acyl-sn-glycero-3-phosphoglycerol (n-C14:1) + ATP + tetradecenoate (n-C14:1) -> AMP + Phosphatidylglycerol (ditetradec-7-enoyl, n-C14:1) + Diphosphate in the cytosol. 2-acyl-glycerophospho-glycerol acyltransferase (n-C14:1) (EC 2.3.1.40), encoded by Gmet_0086 or Gmet_1613.
- H+ + Palmitoyl-ACP (n-C16:0ACP) + Phosphate -> acyl carrier protein + Hexadecanoyl-phosphate (n-C16:0) in the cytosol. acyl-(acyl carrier protein):phosphate acyltransferase (C16:0), encoded by Gmet_1598.
- Glycerol 3-phosphate + Hexadecanoyl-phosphate (n-C16:0) -> 1-hexadecanoyl-sn-glycerol 3-phosphate + H+ + Phosphate in the cytosol. acyl-phosphate:glycerol-3-phosphate acyltransferase (C16:0), encoded by Gmet_3020.
- 1-hexadecanoyl-sn-glycerol 3-phosphate + Palmitoyl-ACP (n-C16:0ACP) -> acyl carrier protein + 1,2-dihexadecanoyl-sn-glycerol 3-phosphate in the cytosol. 1-hexadecanoyl-sn-glycerol 3-phosphate O-acyltransferase (n-C16:0) (EC 2.3.1.51), encoded by Gmet_0934 or Gmet_0363.
- CTP + H+ + 1,2-dihexadecanoyl-sn-glycerol 3-phosphate -> CDP-1,2-dihexadecanoylglycerol + Diphosphate in the cytosol. CDP-diacylglycerol synthetase (n-C16:0) (EC 2.7.7.41), encoded by Gmet_1255.
- CDP-1,2-dihexadecanoylglycerol + Glycerol 3-phosphate -> CMP + H+ + Phosphatidylglycerophosphate (dihexadecanoyl, n-C16:0) in the cytosol. Phosphatidylglycerol synthase (n-C16:0) (EC 2.7.8.5), encoded by Gmet_1952 or Gmet_0822.
- H2O + Phosphatidylglycerophosphate (dihexadecanoyl, n-C16:0) -> Phosphatidylglycerol (dihexadecanoyl, n-C16:0) + Phosphate in the cytosol. phosphatidylglycerol phosphate phosphatase (n-C16:0) (EC 3.1.3.27), encoded by Gmet_0195.
- CDP-1,2-dihexadecanoylglycerol + L-Serine -> CMP + H+ + phosphatidylserine (dihexadecanoyl, n-C16:0) in the cytosol. Phosphatidylserine syntase (n-C16:0) (EC 2.7.8.8), encoded by Gmet_1264.
- H+ + phosphatidylserine (dihexadecanoyl, n-C16:0) -> CO2 + phosphatidylethanolamine (dihexadecanoyl, n-C16:0) in the cytosol. Phosphatidylserine decarboxylase (n-C16:0) (EC 4.1.1.65), encoded by Gmet_1483 or Gmet_1263.
- H2O + Hexadecanoyl-phosphate (n-C16:0) -> 2 H+ + Hexadecanoate (n-C16:0) + Phosphate in the cytosol. acylphosphatase (C16:0) (EC 3.6.1.7), encoded by Gmet_2729.
- 2-Acyl-sn-glycero-3-phosphoethanolamine (n-C16:0) + ATP + Hexadecanoate (n-C16:0) -> AMP + phosphatidylethanolamine (dihexadecanoyl, n-C16:0) + Diphosphate in the cytosol. 2-acyl-glycerophospho-ethanolamine acyltransferase (n-C16:0) (EC 2.3.1.40), encoded by Gmet_0086 or Gmet_1613.
- 2-Acyl-sn-glycero-3-phosphoglycerol (n-C16:0) + ATP + Hexadecanoate (n-C16:0) -> AMP + Phosphatidylglycerol (dihexadecanoyl, n-C16:0) + Diphosphate in the cytosol. 2-acyl-glycerophospho-glycerol acyltransferase (n-C16:0) (EC 2.3.1.40), encoded by Gmet_0086 or Gmet_1613.
- H+ + cis-hexadec-9-enoyl-[acyl-carrier protein] (n-C16:1) + Phosphate -> acyl carrier protein + Hexadecanoyl-phosphate (n-C16:1) in the cytosol. acyl-(acyl carrier protein):phosphate acyltransferase (C16:1), encoded by Gmet_1598.
- Glycerol 3-phosphate + Hexadecanoyl-phosphate (n-C16:1) -> 1-hexadec-9-enoyl-sn-glycerol 3-phosphate + H+ + Phosphate in the cytosol. acyl-phosphate:glycerol-3-phosphate acyltransferase (C16:1), encoded by Gmet_3020.
- 1-hexadec-9-enoyl-sn-glycerol 3-phosphate + cis-hexadec-9-enoyl-[acyl-carrier protein] (n-C16:1) -> acyl carrier protein + 1,2-dihexadec-9-enoyl-sn-glycerol 3-phosphate in the cytosol. 1-hexadec-7-enoyl-sn-glycerol 3-phosphate O-acyltransferase (n-C16:1) (EC 2.3.1.51), encoded by Gmet_0934 or Gmet_0363.
- CTP + H+ + 1,2-dihexadec-9-enoyl-sn-glycerol 3-phosphate -> CDP-1,2-dihexadec-9-enoylglycerol + Diphosphate in the cytosol. CDP-diacylglycerol synthetase (n-C16:1) (EC 2.7.7.41), encoded by Gmet_1255.
- CDP-1,2-dihexadec-9-enoylglycerol + Glycerol 3-phosphate -> CMP + H+ + Phosphatidylglycerophosphate (dihexadec-9-enoyl, n-C16:1) in the cytosol. Phosphatidylglycerol synthase (n-C16:1) (EC 2.7.8.5), encoded by Gmet_1952 or Gmet_0822.
- H2O + Phosphatidylglycerophosphate (dihexadec-9-enoyl, n-C16:1) -> Phosphatidylglycerol (dihexadec-9-enoyl, n-C16:1) + Phosphate in the cytosol. phosphatidylglycerol phosphate phosphatase (n-C16:1) (EC 3.1.3.27), encoded by Gmet_0195.
- 2 S-Adenosyl-L-methionine + Phosphatidylglycerol (dihexadec-9-enoyl, n-C16:1) -> 2 S-Adenosyl-L-homocysteine + cyclopropane phosphatidylglycerol (dihexadec-9,10-cyclo-anoyl, n-C16:0 cyclo) + 2 H+ in the cytosol. cyclopropane fatty acid synthase (Phosphatidylglycerol, n-C16:0) (EC 2.1.1.79), encoded by Gmet_2187.
- CDP-1,2-dihexadec-9-enoylglycerol + L-Serine -> CMP + H+ + phosphatidylserine (dihexadec-9-enoyl, n-C16:1) in the cytosol. Phosphatidylserine syntase (n-C16:1) (EC 2.7.8.8), encoded by Gmet_1264.
- H+ + phosphatidylserine (dihexadec-9-enoyl, n-C16:1) -> CO2 + phosphatidylethanolamine (dihexadec-9enoyl, n-C16:1) in the cytosol. Phosphatidylserine decarboxylase (n-C16:1) (EC 4.1.1.65), encoded by Gmet_1483 or Gmet_1263.
- 2 S-Adenosyl-L-methionine + phosphatidylethanolamine (dihexadec-9enoyl, n-C16:1) -> 2 S-Adenosyl-L-homocysteine + cyclopropane phosphatidylethanolamine (dihexadec-9,10-cyclo-anoyl, n-C16:0 cyclo) + 2 H+ in the cytosol. cyclopropane fatty acid synthase (Phosphatidylethanolamine, n-C16:0) (EC 2.1.1.79), encoded by Gmet_2187.
- H2O + Hexadecanoyl-phosphate (n-C16:1) -> 2 H+ + Hexadecenoate (n-C16:1) + Phosphate in the cytosol. acylphosphatase (C16:1) (EC 3.6.1.7), encoded by Gmet_2729.
- 2-Acyl-sn-glycero-3-phosphoethanolamine (n-C16:1) + ATP + Hexadecenoate (n-C16:1) -> AMP + phosphatidylethanolamine (dihexadec-9enoyl, n-C16:1) + Diphosphate in the cytosol. 2-acyl-glycerophospho-ethanolamine acyltransferase (n-C16:1) (EC 2.3.1.40), encoded by Gmet_0086 or Gmet_1613.
- 2-Acyl-sn-glycero-3-phosphoglycerol (n-C16:1) + ATP + Hexadecenoate (n-C16:1) -> AMP + Phosphatidylglycerol (dihexadec-9-enoyl, n-C16:1) + Diphosphate in the cytosol. 2-acyl-glycerophospho-glycerol acyltransferase (n-C16:1) (EC 2.3.1.40), encoded by Gmet_0086 or Gmet_1613.
- H+ + Octadecanoyl-ACP (n-C18:0ACP) + Phosphate -> acyl carrier protein + Octadecanoyl-phosphate (n-C18:0) in the cytosol. acyl-(acyl carrier protein):phosphate acyltransferase (C18:0), encoded by Gmet_1598.
- Glycerol 3-phosphate + Octadecanoyl-phosphate (n-C18:0) -> 1-octadecanoyl-sn-glycerol 3-phosphate + H+ + Phosphate in the cytosol. acyl-phosphate:glycerol-3-phosphate acyltransferase (C18:0), encoded by Gmet_3020.
- 1-octadecanoyl-sn-glycerol 3-phosphate + Octadecanoyl-ACP (n-C18:0ACP) -> acyl carrier protein + 1,2-dioctadecanoyl-sn-glycerol 3-phosphate in the cytosol. 1-octadecanoyl-sn-glycerol 3-phosphate O-acyltransferase (n-C18:0) (EC 2.3.1.51), encoded by Gmet_0934 or Gmet_0363.
- CTP + H+ + 1,2-dioctadecanoyl-sn-glycerol 3-phosphate -> CDP-1,2-dioctadecanoylglycerol + Diphosphate in the cytosol. CDP-diacylglycerol synthetase (n-C18:0) (EC 2.7.7.41), encoded by Gmet_1255.
- CDP-1,2-dioctadecanoylglycerol + Glycerol 3-phosphate -> CMP + H+ + Phosphatidylglycerophosphate (dioctadecanoyl, n-C18:0) in the cytosol. Phosphatidylglycerol synthase (n-C18:0) (EC 2.7.8.5), encoded by Gmet_1952 or Gmet_0822.
- H2O + Phosphatidylglycerophosphate (dioctadecanoyl, n-C18:0) -> Phosphatidylglycerol (dioctadecanoyl, n-C18:0) + Phosphate in the cytosol. phosphatidylglycerol phosphate phosphatase (n-C18:0) (EC 3.1.3.27), encoded by Gmet_0195.
- CDP-1,2-dioctadecanoylglycerol + L-Serine -> CMP + H+ + phosphatidylserine (dioctadecanoyl, n-C18:0) in the cytosol. Phosphatidylserine syntase (n-C18:0) (EC 2.7.8.8), encoded by Gmet_1264.
- H+ + phosphatidylserine (dioctadecanoyl, n-C18:0) -> CO2 + phosphatidylethanolamine (dioctadecanoyl, n-C18:0) in the cytosol. Phosphatidylserine decarboxylase (n-C18:0) (EC 4.1.1.65), encoded by Gmet_1263 or Gmet_1483.
- H2O + Octadecanoyl-phosphate (n-C18:0) -> 2 H+ + octadecanoate (n-C18:0) + Phosphate in the cytosol. acylphosphatase (C18:0) (EC 3.6.1.7), encoded by Gmet_2729.
- 2-Acyl-sn-glycero-3-phosphoethanolamine (n-C18:0) + ATP + octadecanoate (n-C18:0) -> AMP + phosphatidylethanolamine (dioctadecanoyl, n-C18:0) + Diphosphate in the cytosol. 2-acyl-glycerophospho-ethanolamine acyltransferase (n-C18:0) (EC 2.3.1.40), encoded by Gmet_0086 or Gmet_1613.
- 2-Acyl-sn-glycero-3-phosphoglycerol (n-C18:0) + ATP + octadecanoate (n-C18:0) -> AMP + Phosphatidylglycerol (dioctadecanoyl, n-C18:0) + Diphosphate in the cytosol. 2-acyl-glycerophospho-glycerol acyltransferase (n-C18:0) (EC 2.3.1.40), encoded by Gmet_0086 or Gmet_1613.
- H+ + cis-octadec-11-enoyl-[acyl-carrier protein] (n-C18:1) + Phosphate -> acyl carrier protein + Octadecanoyl-phosphate (n-C18:1) in the cytosol. acyl-(acyl carrier protein):phosphate acyltransferase (C18:1), encoded by Gmet_1598.
- Glycerol 3-phosphate + Octadecanoyl-phosphate (n-C18:1) -> 1-octadec-11-enoyl-sn-glycerol 3-phosphate + H+ + Phosphate in the cytosol. acyl-phosphate:glycerol-3-phosphate acyltransferase (C18:1), encoded by Gmet_3020.
- 1-octadec-11-enoyl-sn-glycerol 3-phosphate + cis-octadec-11-enoyl-[acyl-carrier protein] (n-C18:1) -> acyl carrier protein + 1,2-dioctadec-11-enoyl-sn-glycerol 3-phosphate in the cytosol. 1-octadec-7-enoyl-sn-glycerol 3-phosphate O-acyltransferase (n-C18:1) (EC 2.3.1.51), encoded by Gmet_0934 or Gmet_0363.
- CTP + H+ + 1,2-dioctadec-11-enoyl-sn-glycerol 3-phosphate -> CDP-1,2-dioctadec-11-enoylglycerol + Diphosphate in the cytosol. CDP-diacylglycerol synthetase (n-C18:1) (EC 2.7.7.41), encoded by Gmet_1255.
- CDP-1,2-dioctadec-11-enoylglycerol + Glycerol 3-phosphate -> CMP + H+ + Phosphatidylglycerophosphate (dioctadec-11-enoyl, n-C18:1) in the cytosol. Phosphatidylglycerol synthase (n-C18:1) (EC 2.7.8.5), encoded by Gmet_1952 or Gmet_0822.
- H2O + Phosphatidylglycerophosphate (dioctadec-11-enoyl, n-C18:1) -> Phosphatidylglycerol (dioctadec-11-enoyl, n-C18:1) + Phosphate in the cytosol. phosphatidylglycerol phosphate phosphatase (n-C18:1) (EC 3.1.3.27), encoded by Gmet_0195.
- 2 S-Adenosyl-L-methionine + Phosphatidylglycerol (dioctadec-11-enoyl, n-C18:1) -> 2 S-Adenosyl-L-homocysteine + cyclopropane phosphatidylglycerol (dioctadec-11,12-cyclo-anoyl, n-C18:0 cyclo) + 2 H+ in the cytosol. cyclopropane fatty acid synthase (Phosphatidylglycerol, n-C18:0) (EC 2.1.1.79), encoded by Gmet_2187.
- CDP-1,2-dioctadec-11-enoylglycerol + L-Serine -> CMP + H+ + phosphatidylserine (dioctadec-11-enoyl, n-C18:1) in the cytosol. Phosphatidylserine syntase (n-C18:1) (EC 2.7.8.8), encoded by Gmet_1264.
- H+ + phosphatidylserine (dioctadec-11-enoyl, n-C18:1) -> CO2 + phosphatidylethanolamine (dioctadec-11-enoyl, n-C18:1) in the cytosol. Phosphatidylserine decarboxylase (n-C18:1) (EC 4.1.1.65), encoded by Gmet_1263 or Gmet_1483.
- 2 S-Adenosyl-L-methionine + phosphatidylethanolamine (dioctadec-11-enoyl, n-C18:1) -> 2 S-Adenosyl-L-homocysteine + cyclopropane phosphatidylethanolamine (dioctadec-11,12-cyclo-anoyl, n-C18:0 cyclo) + 2 H+ in the cytosol. cyclopropane fatty acid synthase (Phosphatidylethanolamine, n-C18:0) (EC 2.1.1.79), encoded by Gmet_2187.
- H2O + Octadecanoyl-phosphate (n-C18:1) -> 2 H+ + octadecenoate (n-C18:1) + Phosphate in the cytosol. acylphosphatase (C18:1) (EC 3.6.1.7), encoded by Gmet_2729.
- 2-Acyl-sn-glycero-3-phosphoethanolamine (n-C18:1) + ATP + octadecenoate (n-C18:1) -> AMP + phosphatidylethanolamine (dioctadec-11-enoyl, n-C18:1) + Diphosphate in the cytosol. 2-acyl-glycerophospho-ethanolamine acyltransferase (n-C18:1) (EC 2.3.1.40), encoded by Gmet_0086 or Gmet_1613.
- 2-Acyl-sn-glycero-3-phosphoglycerol (n-C18:1) + ATP + octadecenoate (n-C18:1) -> AMP + Phosphatidylglycerol (dioctadec-11-enoyl, n-C18:1) + Diphosphate in the cytosol. 2-acyl-glycerophospho-glycerol acyltransferase (n-C18:1) (EC 2.3.1.40), encoded by Gmet_0086 or Gmet_1613.
- D-Glyceraldehyde + H+ + Nicotinamide adenine dinucleotide - reduced <-> Glycerol + Nicotinamide adenine dinucleotide in the cytosol. alcohol dehydrogenase (glycerol) (EC 1.1.1.1), encoded by Gmet_1046.
- 1,2-Diacyl-sn-glycerol (didodecanoyl, n-C12:0) + ATP -> ADP + H+ + 1,2-didodecanoyl-sn-glycerol 3-phosphate in the cytosol. diacylglycerol kinase (n-C12:0) (EC 2.7.1.107), encoded by Gmet_2369 or Gmet_2741.
- 1,2-Diacyl-sn-glycerol (ditetradecanoyl, n-C14:0) + ATP -> ADP + H+ + 1,2-ditetradecanoyl-sn-glycerol 3-phosphate in the cytosol. diacylglycerol kinase (n-C14:0) (EC 2.7.1.107), encoded by Gmet_2369 or Gmet_2741.
- 1,2-Diacyl-sn-glycerol (ditetradec-7-enoyl, n-C14:1) + ATP -> ADP + H+ + 1,2-ditetradec-7-enoyl-sn-glycerol 3-phosphate in the cytosol. diacylglycerol kinase (n-C14:1) (EC 2.7.1.107), encoded by Gmet_2369 or Gmet_2741.
- 1,2-Diacyl-sn-glycerol (dihexadecanoyl, n-C16:0) + ATP -> ADP + H+ + 1,2-dihexadecanoyl-sn-glycerol 3-phosphate in the cytosol. diacylglycerol kinase (n-C16:0) (EC 2.7.1.107), encoded by Gmet_2369 or Gmet_2741.
- 1,2-Diacyl-sn-glycerol (dihexadec-9-enoyl, n-C16:1) + ATP -> ADP + H+ + 1,2-dihexadec-9-enoyl-sn-glycerol 3-phosphate in the cytosol. diacylglycerol kinase (n-C16:1) (EC 2.7.1.107), encoded by Gmet_2369 or Gmet_2741.
- 1,2-Diacyl-sn-glycerol (dioctadecanoyl, n-C18:0) + ATP -> ADP + H+ + 1,2-dioctadecanoyl-sn-glycerol 3-phosphate in the cytosol. diacylglycerol kinase (n-C18:0) (EC 2.7.1.107), encoded by Gmet_2369 or Gmet_2741.
- 1,2-Diacyl-sn-glycerol (dioctadec-11-enoyl, n-C18:1) + ATP -> ADP + H+ + 1,2-dioctadec-11-enoyl-sn-glycerol 3-phosphate in the cytosol. diacylglycerol kinase (n-C18:1) (EC 2.7.1.107), encoded by Gmet_2369 or Gmet_2741.
- H2O + Tetradecanoyl-CoA (n-C14:0CoA) -> Coenzyme A + H+ + tetradecanoate (n-C14:0) in the cytosol. fatty-acid-CoA thioesterase (tetradecanoate) (EC 3.1.2.2), encoded by Gmet_0769.
- H2O + Palmitoyl-CoA (n-C16:0CoA) -> Coenzyme A + H+ + Hexadecanoate (n-C16:0) in the cytosol. fatty-acid-CoA thioesterase (hexadecanoate) (EC 3.1.2.2, 3.1.2.22), encoded by Gmet_0769.
- H2O + Hexadecenoyl-CoA (n-C16:1CoA) -> Coenzyme A + H+ + Hexadecenoate (n-C16:1) in the cytosol. fatty-acid-CoA thioesterase (hexadecenoate), encoded by Gmet_0769.
- H2O + Phosphatidylglycerophosphate (didodecanoyl, n-C12:0) -> Phosphatidylglycerol (didodecanoyl, n-C12:0) + Phosphate in the periplasm. phosphatidylglycerol phosphate phosphatase (periplasm, n-C14:0) (EC 3.1.3.27), encoded by Gmet_0195.
- 2 Phosphatidylglycerol (didodecanoyl, n-C12:0) <-> cardiolipin (tetradodecanoyl, n-C12:0) + Glycerol in the periplasm. cardiolipin synthase (periplasmic, n-C12:0), encoded by Gmet_0078 or Gmet_3078 or Gmet_0065.
- 2 Phosphatidylglycerol (ditetradecanoyl, n-C14:0) <-> cardiolipin (tetratetradecanoyl, n-C14:0) + Glycerol in the periplasm. cardiolipin synthase (periplasmic, n-C14:0), encoded by Gmet_3078 or Gmet_0065 or Gmet_0078.
- 2 Phosphatidylglycerol (ditetradec-7-enoyl, n-C14:1) <-> cardiolipin (tetratetradec-7-enoyl, n-C14:1) + Glycerol in the periplasm. cardiolipin synthase (periplasmic, n-C14:1), encoded by Gmet_3078 or Gmet_0065 or Gmet_0078.
- 2 Phosphatidylglycerol (dihexadecanoyl, n-C16:0) <-> cardiolipin (tetrahexadecanoyl, n-C16:0) + Glycerol in the periplasm. cardiolipin synthase (periplasmic, n-C16:0), encoded by Gmet_3078 or Gmet_0065 or Gmet_0078.
- 2 Phosphatidylglycerol (dihexadec-9-enoyl, n-C16:1) <-> cardiolipin (tetrahexadec-9-enoyl, n-C16:1) + Glycerol in the periplasm. cardiolipin synthase (periplasmic, n-C16:1), encoded by Gmet_3078 or Gmet_0065 or Gmet_0078.
- 2 Phosphatidylglycerol (dioctadecanoyl, n-C18:0) <-> cardiolipin (tetraoctadecanoyl, n-C18:0) + Glycerol in the periplasm. cardiolipin synthase (periplasmic, n-C18:0), encoded by Gmet_3078 or Gmet_0065 or Gmet_0078.
- 2 Phosphatidylglycerol (dioctadec-11-enoyl, n-C18:1) <-> cardiolipin (tetraoctadec-11-enoyl, n-C18:1) + Glycerol in the periplasm. cardiolipin synthase (periplasmic, n-C18:1), encoded by Gmet_3078 or Gmet_0065 or Gmet_0078.
- H2O + Phosphatidylglycerophosphate (ditetradecanoyl, n-C14:0) -> Phosphatidylglycerol (ditetradecanoyl, n-C14:0) + Phosphate in the periplasm. phosphatidylglycerol phosphate phosphatase (periplasm, n-C14:0) (EC 3.1.3.27), encoded by Gmet_0195.
- H2O + Phosphatidylglycerophosphate (ditetradec-7-enoyl, n-C14:1) -> Phosphatidylglycerol (ditetradec-7-enoyl, n-C14:1) + Phosphate in the periplasm. phosphatidylglycerol phosphate phosphatase (periplasm, n-C14:1) (EC 3.1.3.27), encoded by Gmet_0195.
- H2O + Phosphatidylglycerophosphate (dihexadecanoyl, n-C16:0) -> Phosphatidylglycerol (dihexadecanoyl, n-C16:0) + Phosphate in the periplasm. phosphatidylglycerol phosphate phosphatase (periplasm, n-C16:0) (EC 3.1.3.27), encoded by Gmet_0195.
- H2O + Phosphatidylglycerophosphate (dihexadec-9-enoyl, n-C16:1) -> Phosphatidylglycerol (dihexadec-9-enoyl, n-C16:1) + Phosphate in the periplasm. phosphatidylglycerol phosphate phosphatase (periplasm, n-C16:1) (EC 3.1.3.27), encoded by Gmet_0195.
- H2O + Phosphatidylglycerophosphate (dioctadecanoyl, n-C18:0) -> Phosphatidylglycerol (dioctadecanoyl, n-C18:0) + Phosphate in the periplasm. phosphatidylglycerol phosphate phosphatase (periplasm, n-C18:0) (EC 3.1.3.27), encoded by Gmet_0195.
- H2O + Phosphatidylglycerophosphate (dioctadec-11-enoyl, n-C18:1) -> Phosphatidylglycerol (dioctadec-11-enoyl, n-C18:1) + Phosphate in the periplasm. phosphatidylglycerol phosphate phosphatase (periplasm, n-C18:1) (EC 3.1.3.27), encoded by Gmet_0195.

Genes: Gmet_0086, Gmet_1613, Gmet_1216, Gmet_2476, Gmet_0983, Gmet_0984, Gmet_1598, Gmet_0363, Gmet_0934, Gmet_1046, Gmet_3020, Gmet_2729, Gmet_2187, Gmet_0078, Gmet_3078, Gmet_0065, Gmet_2369, Gmet_2741, Gmet_1255, Gmet_0769, Gmet_0195, Gmet_1952, Gmet_0822, Gmet_1483, Gmet_1263, Gmet_1264